Type: small molecule
Organism: Homo sapiens

Curated causal relations that act on it:
SPHK1 (Sphingosine kinase 1) up-regulates the quantity of [this small molecule] by chemical modification.
  Evidence (PMID 42017444; Homo sapiens, PANC-1 cell): Because SPHK1 catalyzes the conversion of sphingosine to sphingosine1-phosphate (S1P) in sphingolipid metabolism, we quantified extracellular S1P levels via enzyme-linked immunosorbent assay (ELISA). ELISA confirmed elevated S1P secretion in conditioned media from SPHK1-overexpressing CAFs across both human and murine systems (Figure 3F).

ABCC4 (ATP-binding cassette sub-family C member 4) up-regulates the quantity of [this small molecule] by relocalization.
  Evidence (PMID 29304533; Homo sapiens): Release of Platelet-Derived Sphingosine-1-Phosphate Involves Multidrug Resistance Protein 4 (MRP4/ABCC4) and Is Inhibited by Statins

Regulated entity: sphingosine 1-phosphate
Identifier: CHEBI:37550